Hypothesised triggers and drivers in diet-induced dysbiosis
Mechanistic links between gut microbial community dynamics, microbial functions and metabolic health. Connie WY Ha, et al. World J Gastroenterol. 2014 Nov 28;20(44):16498-16517. PMC4248193, F3

Hypothesised triggers and drivers in diet-induced dysbiosis. Progression from homeostasis to clinical manifestation of metabolic dysfunction may emerge from shifts in microbe-associated molecular patterns (MAMPs; green) and metabolites (blue), initiated by long-term consumption of diets with reduced amount of dietary fibre but high saturated fat. A: Reduction in the availability of fermenting substrates in conjunction with excess secretion of anti-bacterial bile acids can alter the competition dynamics of commensal organisms and pathobionts. Consequent depletion of polysaccharide A and butyrate promotes immune dysfunction by altering the balance of regulatory T cells (TReg) and helper T cells (THelper); B and C: Shifts in microbial products contribute to the impairment of gut barrier function and the leakage of MAMPs; D: Dietary factors, microbial signals and host responses act in concert to drive inflammation, which provides a positive feedback pathway in favour of chronic disease development.
